2-[2-O-(alpha-D-mannopyranosyl)-alpha-D-glucopyranosyl]-D-glycerate (cpd23698) in ModelSEED biochemistry

formula C15H25O14, charge -1, mass 430.0; SMILES O=C([O-])[C@@H](CO)O[C@H]1O[C@H](CO)[C@@H](O)[C@H](O)[C@H]1O[C@H]1O[C@H](CO)[C@@H](O)[C@H](O)[C@@H]1O; InChIKey YYJFQOMCNVLANJ-MQZSKFSESA-M

Synonyms: (2R)-2-O-[alpha-D-mannopyranosyl-(1->2)-alpha-D-glucopyranosyl]-glycerate; (2R)-3-hydroxy-2-[(2-O-alpha-D-mannopyranosyl-alpha-D-glucopyranosyl)oxy]propanoate; (2R)-3-hydroxy-2-[(alpha-D-mannopyranosyl-(1->2)-alpha-D-glucopyranosyl)oxy]propanoate; 2-[2-O-(alpha-D-mannopyranosyl)-(1->2)-alpha-D-glucopyranosyl]-D-glycerate; mannosylglucosylglycerate

MetaCyc CPD-13015; ChEBI 87836

Formed in:
- H2O + 2-[2-O-(alpha-D-mannopyranosyl)-alpha-D-glucopyranosyl]-3-phospho-D-glycerate => Phosphate + 2-[2-O-(alpha-D-mannopyranosyl)-alpha-D-glucopyranosyl]-D-glycerate (rxn22340, EC 3.1.3.-)
- GDP-mannose + 2-O-(alpha-D-Glucopyranosyl)-D-glycerate <=> GDP + H+ + 2-[2-O-(alpha-D-mannopyranosyl)-alpha-D-glucopyranosyl]-D-glycerate (rxn22341)
- H2O + 2-O-[2-O-(alpha-D-Mannopyranosyl)-alpha-D-glucopyranosyl]-3-phospho-D-glycerate => Phosphate + 2-[2-O-(alpha-D-mannopyranosyl)-alpha-D-glucopyranosyl]-D-glycerate (rxn52494)